Caption: Schematic diagram summarizing the signalling pathway through which ACE2 inhibits breast cancer angiogenesis
Paper: ACE2 inhibits breast cancer angiogenesis via suppressing the VEGFa/VEGFR2/ERK pathway. Qi Zhang, et al. J Exp Clin Cancer Res. 2019;38:173. PMC6482513, F6
Pathway figure: Signalling pathway through which ACE2 inhibits breast cancer angiogenesis
